Organism: Escherichia coli K-12
Cofactors: Magnesium
EC: 3.1.3.12

## Function
Involved in catalytic activity. Removes the phosphate from trehalose 6-phosphate to produce free trehalose.

## Reactions catalysed
Trehalose 6-phosphate + Water => Phosphate + α,α-trehalose

Enzyme or complex:  trehalose-6-phosphate phosphatase (Trehalose-phosphate phosphatase, otsB, UniProt P31678)